Organism: Homo sapiens

Regulation collected from pathway and interaction resources:
- CDCA5 (Sororin) inhibits [this gene product] [HINT, SIGNOR; PMID 23901111, 26496610, 21111234]
- ATR (Serine/threonine-protein kinase ATR) acts on [this gene product] [SPIKE; PMID 17478428]
- Signalling regulators without a cited paper, each acts on [this gene product]: ATM [SPIKE]
- Binding partners, no direction known: PDS5B [HINT, IntAct, SPIKE; PMID 17112726, 17113138]; SMC1A [HINT, SPIKE; PMID 17112726, 17113138, 23242214, 26496610, 35271311, 17145710]; SMC3 [HINT, SPIKE; PMID 17112726, 17113138, 17349791, 26496610, 17145710]; STAG1 [HINT, SPIKE; PMID 17112726, 17113138, 26496610, 29867216, 17145710]; STAG2 [HINT, IntAct, SPIKE; PMID 17112726, 17113138, 25173175, 29263825, 29867216, 35271311, 17145710]; XRN1 [HPRD, SPIKE; PMID 15231747]

Intercellular roles and location: intracellular

Target: WAPL
Identifier: Q7Z5K2
Protein name: Wings apart-like protein homolog